EC 1.14.11, With 2-oxoglutarate as one donor, and incorporation of one atom of oxygen into each donor (SABIO-RK enzyme)
Class: Oxidoreductases > Acting on paired donors with incorporation of molecular oxygen > With 2-oxoglutarate as one donor, and incorporation of one atom of oxygen into each donor

Reactions measured:
- H2O + CO2 + Succinate + Deacetylcephalosporin C <-> O2 + 2-Oxoglutarate + Deacetoxycephalosporin C
- O2 + 2-Oxoglutarate + 2,4-Dichlorophenoxyacetate <-> H2O + CO2 + Glyoxylate + Succinate + 2,4-Dichlorophenol
- Gibberellin A20 <-> Gibberellin A5
- Gibberellin A5 <-> Gibberellin A3
- Gibberellin A9 <-> 2,3-Dehydro-gibberellin A9
- 2,3-Dehydro-gibberellin A9 <-> Gibberellin A7
- Gibberellin A24 <-> CO2 + Gibberellin A9
- O2 + 2-Oxoglutarate + Gibberellin A53 <-> CO2 + Succinate + Gibberellin A44 diacid
- O2 + 2-Oxoglutarate + Gibberellin A15 <-> H2O + CO2 + Succinate + Gibberellin A24
- O2 + 2-Oxoglutarate + Gibberellin A44 diacid <-> H2O + CO2 + Succinate + Gibberellin A19
- O2 + 2-Oxoglutarate + Gibberellin A12 <-> CO2 + Succinate + Gibberellin A15
- Gibberellin A19 <-> CO2 + Gibberellin A20
- H2O + O2 + Histone H3-[monomethyl]K4 <-> H2O2 + Formaldehyde + Histone H3-K4
- H2O + O2 + Histone H3-[dimethyl]K4 <-> H2O2 + Formaldehyde + Histone H3-[monomethyl]K4
- H2O + O2 + Histone H3-[monomethyl]K4-[monomethyl]K9 <-> H2O2 + Formaldehyde + Histone H3-K4-[monomethyl]K9
- H2O + O2 + Histone H3-[monomethyl]K4-[acetyl]K9 <-> H2O2 + Formaldehyde + Histone H3-K4-[acetyl]K9
- O2 + 2-Oxoglutarate + Protein lysine <-> H2O + CO2 + Succinate + 5-Hydroxy-L-lysine
- O2 + 2-Oxoglutarate + (-)-Jasmonic acid <-> CO2 + Succinate + 12-Hydroxyjasmonate
- (-)-Jasmonic acid + JOX2 <-> Enzyme-ligand complex